Text mining of the figure suggests these Homo sapiens genes: COQ4, COG5, COQ2, COQ9, C6, COQ5, COQ7, COQ3

Caption: Q6 biosynthesis in S. cerevisiae proceeds from either 4HB or pABA. The classic Q biosynthetic pathway is shown in blue emanating from 4HB (4-hydroxybenzoic acid). R represents the hexaprenyl tail present in Q6 and all intermediates. The numbering of the aromatic carbon atoms used throughout this study is shown on the reduced form of Q6, Q6H2. Coq1p synthesizes the hexaprenyldiphosphate tail, which is transferred by Coq2p to 4HB to form HHB (3-hexaprenyl-4-hydroxybenzoic acid). Alternatively, the red pathway indicates that pABA (para-aminobenzoic acid) is prenylated by Coq2p to form HAB (3-hexaprenyl-4-aminobenzoic acid). Both HHB and HAB are early Q6-intermediates, readily detected in each of the coq null strains (Δcoq3-Δcoq9). Subsequent ring modification steps are thought to occur in the sequences shown, including hydroxylation by Coq6 in concert with ferredoxin (Yah1) and ferredoxin reductase (Arh1). Coq3 performs the two O-methylation steps, Coq5 the C-methylation step, and Coq7 performs the penultimate hydroxylation step. The functional roles of the Coq4, Coq8, and Coq9 polypeptides are elaborated in this study. Coq8p over-expression (hcCOQ8) in certain Δcoq strains leads to the accumulation of novel intermediates [], suggesting these branched pathways. For example, in the presence of hcCOQ8, coq6 or coq9 mutants accumulate 4-AP (derived from pABA), and 4-HP (derived from 4HB) [], indicating that in some cases decarboxylation and hydroxylation at position 1 of the ring may precede the Coq6 hydroxylation step. Purple dotted arrows designate the replacement of the C4-amine with a C4-hydroxyl and correspond to a proposed C4-deamination/deimination reaction, resulting in a convergence of the 4HB and pABA pathways. A putative mechanism to replace the C4-imino group with the C4-hydroxy group is shown in purple brackets for IDMQ6 but could also occur on IDDMQ6 (not shown). Several steps defective in the Δcoq9 strain are designated with red asterisks. Intermediates previously detected are shown in bold: 4-AP (3-hexaprenyl-4-aminophenol); DDMQ6H2, the reduced form of demethyl-demethoxy-Q6; DMQ6, demethoxy-Q6; DMQ6H2, demethoxy-Q6H2 (the reduced form of DMQ6); HHAB, 3-hexaprenyl-5-hydroxy-4-aminobenzoic acid; HMAB, 3-hexaprenyl-5-methoxy-4-aminobenzoic acid; 4-HP (3-hexaprenyl-4-hydroxyphenol); IDMQ6, (4-imino-demethoxy-Q6); IDMQ6H2, 4-amino-demethoxy-Q6H2 (the reduced form of IDMQ6). Intermediates shown in parentheses indicate that they have not yet been detected: DHAP, 5-hydroxy-4-aminohexaprenylphenol; DHHB, 3-hexaprenyl-4,5-dihydroxybenzoic acid; DHHP, 4,5-dihydroxy-hexaprenylphenol; HMHB, 3-hexaprenyl-4-hydroxy-5-methoxybenzoic acid; IDDMQ6H2, 4-amino-demethyl-demethoxyQ6H2.
Paper: Coenzyme Q supplementation or over-expression of the yeast Coq8 putative kinase stabilizes multi-subunit Coq polypeptide complexes in yeast coq null mutants. Cuiwen H. He, et al. Biochim Biophys Acta. ;1841(4):630-644. PMC3959571, F1
Pathway figure: Q6 biosynthesis in S
